Btf3 (MGI:MGI:1202875)
Organism: Mus musculus
Type: Gene Ontology causal activity model

Annotated activities:
- Btf3 acts causally upstream of or within in utero embryonic development [mutant phenotype: PMID 7655515]